Automatic matches of the figure's words to Homo sapiens gene names (unchecked): PIK3CB, PIK3R4, PIK3R6, PIK3CA, CCR2, PIK3R5, ACTA1, ACTA2, CCL2, ACTG2, ACTG1, PIK3CG, ACTB, ACTC1, PIK3CD, PIK3R3

Caption: Proposed TGF-β-induced MCP-1/CCR2 loop in podocytes. 1: The diabetic milieu stimulates mesangial cells to produce TGF-β. 2: TGF-β binds to its type II receptor, which is upregulated in the podocytes in diabetes. 3: Podocytes are stimulated to produce MCP-1 via TGF-β type I receptor signaling and the PI3K pathway. 4: Via the CCR2 receptor, MCP-1 causes increased podocyte migration, actin cytoskeletal changes, and albumin hyperpermeability.
Paper: The monocyte chemoattractant protein-1/CCR2 loop, inducible by TGF-β, increases podocyte motility and albumin permeability. Eun Young Lee, et al. Am J Physiol Renal Physiol. 2009 Jul;297(1):F85-F94. PMC2711714, F8
Pathway figure: Proposed TGF-Beta-induced MCP-1/CCR2 loop in podocytes
